Pathway figure: Targeted therapies for gastric cancer: failures and hopes from clinical trials
Paper: Targeted therapies for gastric cancer: failures and hopes from clinical trials. Maria Apicella, et al. Oncotarget. 2017 Aug 22;8(34):57654-57669. PMC5593674, F6

Caption: Schematic illustration of molecules expressed in tumor cells (left part) and T lymphocytes (right part) involved in the immune checkpoint inhibitory pathway and of the targeted drugs (the PD-1 mAbs Pembrolizumab and Nivolumab, the CTLA-4 mAb Ipilimumab). The insert table shows the major trials targeting this pathway.
